Reaction: 2-Disulfanylethanamine + NH4(+) + acetaldehyde = cystamine + H2O
Not balanced or not checked.
Compounds:
- 2-Disulfanylethanamine (MNXM165908; sabiorkM:25192)
- NH4(+) (MNXM729302; chebi:28938), H4N, charge 1, SMILES [H][N+]([H])([H])[H]
- acetaldehyde (MNXM75; chebi:15343), C2H4O, charge 0, SMILES CC=O
- cystamine (MNXM48293; chebi:78757), C4H12N2S2, charge 0, SMILES NCCSSCCN
- H2O (WATER; mnx:WATER), H2O, charge 0, SMILES [H]O[H]

The same reaction in each source database:
- SABIO-RK: H2O + Decarboxycystine = NH3 + Acetaldehyde + 2-Disulfanylethanamine

Names: dimethylpropiothetin dethiomethylase
EC numbers: 4.4.1.3 (dimethylpropiothetin dethiomethylase)
Source identifiers: SABIO-RK 10391
MetaNetX MNXR129677
